Reactions recorded in HMDB (Homo sapiens)

2-(2,4-dihydroxyphenyl)-7-hydroxy-3-(4-hydroxy-3,7-dimethylocta-2,6-dien-1-yl)-4H-chromen-4-one = 3,4,5-trihydroxy-6-{3-hydroxy-4-[7-hydroxy-3-(4-hydroxy-3,7-dimethylocta-2,6-dien-1-yl)-4-oxo-4H-chromen-2-yl]phenoxy}oxane-2-carboxylic acid
2-(2,4-dihydroxyphenyl)-7-hydroxy-3-(4-hydroxy-3,7-dimethylocta-2,6-dien-1-yl)-4H-chromen-4-one = 3,4,5-trihydroxy-6-{5-hydroxy-2-[7-hydroxy-3-(4-hydroxy-3,7-dimethylocta-2,6-dien-1-yl)-4-oxo-4H-chromen-2-yl]phenoxy}oxane-2-carboxylic acid
2-(2,4-dihydroxyphenyl)-7-hydroxy-3-(4-hydroxy-3,7-dimethylocta-2,6-dien-1-yl)-4H-chromen-4-one = 6-{[2-(2,4-dihydroxyphenyl)-3-(4-hydroxy-3,7-dimethylocta-2,6-dien-1-yl)-4-oxo-4H-chromen-7-yl]oxy}-3,4,5-trihydroxyoxane-2-carboxylic acid
2-(2,4-dihydroxyphenyl)-7-hydroxy-3-[(2Z)-4-hydroxy-3-(4-methylpent-3-en-1-yl)but-2-en-1-yl]-4H-chromen-4-one = 3,4,5-trihydroxy-6-(3-hydroxy-4-{7-hydroxy-3-[(2Z)-4-hydroxy-3-(4-methylpent-3-en-1-yl)but-2-en-1-yl]-4-oxo-4H-chromen-2-yl}phenoxy)oxane-2-carboxylic acid
2-(2,4-dihydroxyphenyl)-7-hydroxy-3-[(2Z)-4-hydroxy-3-(4-methylpent-3-en-1-yl)but-2-en-1-yl]-4H-chromen-4-one = 3,4,5-trihydroxy-6-(5-hydroxy-2-{7-hydroxy-3-[(2Z)-4-hydroxy-3-(4-methylpent-3-en-1-yl)but-2-en-1-yl]-4-oxo-4H-chromen-2-yl}phenoxy)oxane-2-carboxylic acid
2-(2,4-dihydroxyphenyl)-7-hydroxy-3-[(2Z)-4-hydroxy-3-(4-methylpent-3-en-1-yl)but-2-en-1-yl]-4H-chromen-4-one = 6-{[2-(2,4-dihydroxyphenyl)-3-[4-hydroxy-3-(4-methylpent-3-en-1-yl)but-2-en-1-yl]-4-oxo-4H-chromen-7-yl]oxy}-3,4,5-trihydroxyoxane-2-carboxylic acid
2-(2,4-dihydroxyphenyl)-7-hydroxy-3-[(2Z)-4-hydroxy-3-(4-methylpent-3-en-1-yl)but-2-en-1-yl]-4H-chromen-4-one = {[(2Z)-2-{2-[2-(2,4-dihydroxyphenyl)-7-hydroxy-4-oxo-4H-chromen-3-yl]ethylidene}-6-methylhept-5-en-1-yl]oxy}sulfonic acid
2-(2,4-dihydroxyphenyl)-7-hydroxy-3-(8-hydroxy-3,7-dimethylocta-2,6-dien-1-yl)-4H-chromen-4-one = 3,4,5-trihydroxy-6-{3-hydroxy-4-[7-hydroxy-3-(8-hydroxy-3,7-dimethylocta-2,6-dien-1-yl)-4-oxo-4H-chromen-2-yl]phenoxy}oxane-2-carboxylic acid
2-(2,4-dihydroxyphenyl)-7-hydroxy-3-(8-hydroxy-3,7-dimethylocta-2,6-dien-1-yl)-4H-chromen-4-one = 3,4,5-trihydroxy-6-{5-hydroxy-2-[7-hydroxy-3-(8-hydroxy-3,7-dimethylocta-2,6-dien-1-yl)-4-oxo-4H-chromen-2-yl]phenoxy}oxane-2-carboxylic acid
2-(2,4-dihydroxyphenyl)-7-hydroxy-3-(8-hydroxy-3,7-dimethylocta-2,6-dien-1-yl)-4H-chromen-4-one = 6-{[2-(2,4-dihydroxyphenyl)-3-(8-hydroxy-3,7-dimethylocta-2,6-dien-1-yl)-4-oxo-4H-chromen-7-yl]oxy}-3,4,5-trihydroxyoxane-2-carboxylic acid
2-(2,4-dihydroxyphenyl)-7-hydroxy-3-[(6E)-8-hydroxy-3,7-dimethylocta-2,6-dien-1-yl]-4H-chromen-4-one = 3,4,5-trihydroxy-6-(3-hydroxy-4-{7-hydroxy-3-[(6E)-8-hydroxy-3,7-dimethylocta-2,6-dien-1-yl]-4-oxo-4H-chromen-2-yl}phenoxy)oxane-2-carboxylic acid
2-(2,4-dihydroxyphenyl)-7-hydroxy-3-[(6E)-8-hydroxy-3,7-dimethylocta-2,6-dien-1-yl]-4H-chromen-4-one = 3,4,5-trihydroxy-6-(5-hydroxy-2-{7-hydroxy-3-[(6E)-8-hydroxy-3,7-dimethylocta-2,6-dien-1-yl]-4-oxo-4H-chromen-2-yl}phenoxy)oxane-2-carboxylic acid
2-(2,4-dihydroxyphenyl)-7-hydroxy-3-[(6E)-8-hydroxy-3,7-dimethylocta-2,6-dien-1-yl]-4H-chromen-4-one = 6-{[2-(2,4-dihydroxyphenyl)-3-[(6E)-8-hydroxy-3,7-dimethylocta-2,6-dien-1-yl]-4-oxo-4H-chromen-7-yl]oxy}-3,4,5-trihydroxyoxane-2-carboxylic acid
2-(2,4-dihydroxyphenyl)-7-hydroxy-3-(5-hydroxy-3,7-dimethylocta-2,6-dien-1-yl)-4H-chromen-4-one = 3,4,5-trihydroxy-6-{3-hydroxy-4-[7-hydroxy-3-(5-hydroxy-3,7-dimethylocta-2,6-dien-1-yl)-4-oxo-4H-chromen-2-yl]phenoxy}oxane-2-carboxylic acid
2-(2,4-dihydroxyphenyl)-7-hydroxy-3-(5-hydroxy-3,7-dimethylocta-2,6-dien-1-yl)-4H-chromen-4-one = 3,4,5-trihydroxy-6-{5-hydroxy-2-[7-hydroxy-3-(5-hydroxy-3,7-dimethylocta-2,6-dien-1-yl)-4-oxo-4H-chromen-2-yl]phenoxy}oxane-2-carboxylic acid
2-(2,4-dihydroxyphenyl)-7-hydroxy-3-(5-hydroxy-3,7-dimethylocta-2,6-dien-1-yl)-4H-chromen-4-one = 6-{[2-(2,4-dihydroxyphenyl)-3-(5-hydroxy-3,7-dimethylocta-2,6-dien-1-yl)-4-oxo-4H-chromen-7-yl]oxy}-3,4,5-trihydroxyoxane-2-carboxylic acid
2-(2,4-dihydroxyphenyl)-7-hydroxy-3-{[3-methyl-3-(4-methylpent-3-en-1-yl)oxiran-2-yl]methyl}-4H-chromen-4-one = 3,4,5-trihydroxy-6-[3-hydroxy-4-(7-hydroxy-3-{[3-methyl-3-(4-methylpent-3-en-1-yl)oxiran-2-yl]methyl}-4-oxo-4H-chromen-2-yl)phenoxy]oxane-2-carboxylic acid
2-(2,4-dihydroxyphenyl)-7-hydroxy-3-{[3-methyl-3-(4-methylpent-3-en-1-yl)oxiran-2-yl]methyl}-4H-chromen-4-one = 3,4,5-trihydroxy-6-[5-hydroxy-2-(7-hydroxy-3-{[3-methyl-3-(4-methylpent-3-en-1-yl)oxiran-2-yl]methyl}-4-oxo-4H-chromen-2-yl)phenoxy]oxane-2-carboxylic acid
2-(2,4-dihydroxyphenyl)-7-hydroxy-3-{[3-methyl-3-(4-methylpent-3-en-1-yl)oxiran-2-yl]methyl}-4H-chromen-4-one = 6-{[2-(2,4-dihydroxyphenyl)-3-{[3-methyl-3-(4-methylpent-3-en-1-yl)oxiran-2-yl]methyl}-4-oxo-4H-chromen-7-yl]oxy}-3,4,5-trihydroxyoxane-2-carboxylic acid
2-(2,4-dihydroxyphenyl)-3-[5-(3,3-dimethyloxiran-2-yl)-3-methylpent-2-en-1-yl]-7-hydroxy-4H-chromen-4-one = 6-(4-{3-[5-(3,3-dimethyloxiran-2-yl)-3-methylpent-2-en-1-yl]-7-hydroxy-4-oxo-4H-chromen-2-yl}-3-hydroxyphenoxy)-3,4,5-trihydroxyoxane-2-carboxylic acid
2-(2,4-dihydroxyphenyl)-3-[5-(3,3-dimethyloxiran-2-yl)-3-methylpent-2-en-1-yl]-7-hydroxy-4H-chromen-4-one = 6-(2-{3-[5-(3,3-dimethyloxiran-2-yl)-3-methylpent-2-en-1-yl]-7-hydroxy-4-oxo-4H-chromen-2-yl}-5-hydroxyphenoxy)-3,4,5-trihydroxyoxane-2-carboxylic acid
2-(2,4-dihydroxyphenyl)-3-[5-(3,3-dimethyloxiran-2-yl)-3-methylpent-2-en-1-yl]-7-hydroxy-4H-chromen-4-one = 6-{[2-(2,4-dihydroxyphenyl)-3-[5-(3,3-dimethyloxiran-2-yl)-3-methylpent-2-en-1-yl]-4-oxo-4H-chromen-7-yl]oxy}-3,4,5-trihydroxyoxane-2-carboxylic acid
2-(2,4-dihydroxyphenyl)-3-(3,7-dimethylocta-2,6-dien-1-yl)-5,7-dihydroxy-4H-chromen-4-one = 6-{[2-(2,4-dihydroxyphenyl)-3-(3,7-dimethylocta-2,6-dien-1-yl)-7-hydroxy-4-oxo-4H-chromen-5-yl]oxy}-3,4,5-trihydroxyoxane-2-carboxylic acid
2-(2,4-dihydroxyphenyl)-3-(3,7-dimethylocta-2,6-dien-1-yl)-5,7-dihydroxy-4H-chromen-4-one = 6-{[2-(2,4-dihydroxyphenyl)-3-(3,7-dimethylocta-2,6-dien-1-yl)-5-hydroxy-4-oxo-4H-chromen-7-yl]oxy}-3,4,5-trihydroxyoxane-2-carboxylic acid
2-(2,4-dihydroxyphenyl)-3-(3,7-dimethylocta-2,6-dien-1-yl)-5,7-dihydroxy-3,4-dihydro-2H-1-benzopyran-4-one = 6-{[2-(2,4-dihydroxyphenyl)-3-(3,7-dimethylocta-2,6-dien-1-yl)-7-hydroxy-4-oxo-3,4-dihydro-2H-1-benzopyran-5-yl]oxy}-3,4,5-trihydroxyoxane-2-carboxylic acid
2-(2,4-dihydroxyphenyl)-3-(3,7-dimethylocta-2,6-dien-1-yl)-5,7-dihydroxy-3,4-dihydro-2H-1-benzopyran-4-one = 6-{4-[3-(3,7-dimethylocta-2,6-dien-1-yl)-5,7-dihydroxy-4-oxo-3,4-dihydro-2H-1-benzopyran-2-yl]-3-hydroxyphenoxy}-3,4,5-trihydroxyoxane-2-carboxylic acid
2-(2,4-dihydroxyphenyl)-3-(3,7-dimethylocta-2,6-dien-1-yl)-5,7-dihydroxy-3,4-dihydro-2H-1-benzopyran-4-one = 6-{2-[3-(3,7-dimethylocta-2,6-dien-1-yl)-5,7-dihydroxy-4-oxo-3,4-dihydro-2H-1-benzopyran-2-yl]-5-hydroxyphenoxy}-3,4,5-trihydroxyoxane-2-carboxylic acid
2-(2,4-dihydroxyphenyl)-3-(3,7-dimethylocta-2,6-dien-1-yl)-5,7-dihydroxy-3,4-dihydro-2H-1-benzopyran-4-one = 6-{[2-(2,4-dihydroxyphenyl)-3-(3,7-dimethylocta-2,6-dien-1-yl)-5-hydroxy-4-oxo-3,4-dihydro-2H-1-benzopyran-7-yl]oxy}-3,4,5-trihydroxyoxane-2-carboxylic acid
2-(2,4-dihydroxyphenyl)-3-(3,7-dimethylocta-2,6-dien-1-yl)-6,7-dihydroxy-8-(3-methylbut-2-en-1-yl)-4H-chromen-4-one = 6-{[2-(2,4-dihydroxyphenyl)-3-(3,7-dimethylocta-2,6-dien-1-yl)-7-hydroxy-8-(3-methylbut-2-en-1-yl)-4-oxo-4H-chromen-6-yl]oxy}-3,4,5-trihydroxyoxane-2-carboxylic acid
2-(2,4-dihydroxyphenyl)-3-(3,7-dimethylocta-2,6-dien-1-yl)-6,7-dihydroxy-8-(3-methylbut-2-en-1-yl)-4H-chromen-4-one = 6-{4-[3-(3,7-dimethylocta-2,6-dien-1-yl)-6,7-dihydroxy-8-(3-methylbut-2-en-1-yl)-4-oxo-4H-chromen-2-yl]-3-hydroxyphenoxy}-3,4,5-trihydroxyoxane-2-carboxylic acid
2-(2,4-dihydroxyphenyl)-3-(3,7-dimethylocta-2,6-dien-1-yl)-6,7-dihydroxy-8-(3-methylbut-2-en-1-yl)-4H-chromen-4-one = 6-{2-[3-(3,7-dimethylocta-2,6-dien-1-yl)-6,7-dihydroxy-8-(3-methylbut-2-en-1-yl)-4-oxo-4H-chromen-2-yl]-5-hydroxyphenoxy}-3,4,5-trihydroxyoxane-2-carboxylic acid
2-(2,4-dihydroxyphenyl)-3-(3,7-dimethylocta-2,6-dien-1-yl)-6,7-dihydroxy-8-(3-methylbut-2-en-1-yl)-4H-chromen-4-one = 6-{[2-(2,4-dihydroxyphenyl)-3-(3,7-dimethylocta-2,6-dien-1-yl)-6-hydroxy-8-(3-methylbut-2-en-1-yl)-4-oxo-4H-chromen-7-yl]oxy}-3,4,5-trihydroxyoxane-2-carboxylic acid
2-(2,4-dihydroxyphenyl)-3-(3,7-dimethylocta-2,6-dien-1-yl)-7-hydroxy-8-(4-hydroxy-3-methylbut-2-en-1-yl)-4H-chromen-4-one = 6-{4-[3-(3,7-dimethylocta-2,6-dien-1-yl)-7-hydroxy-8-(4-hydroxy-3-methylbut-2-en-1-yl)-4-oxo-4H-chromen-2-yl]-3-hydroxyphenoxy}-3,4,5-trihydroxyoxane-2-carboxylic acid
2-(2,4-dihydroxyphenyl)-3-(3,7-dimethylocta-2,6-dien-1-yl)-7-hydroxy-8-(4-hydroxy-3-methylbut-2-en-1-yl)-4H-chromen-4-one = 6-{2-[3-(3,7-dimethylocta-2,6-dien-1-yl)-7-hydroxy-8-(4-hydroxy-3-methylbut-2-en-1-yl)-4-oxo-4H-chromen-2-yl]-5-hydroxyphenoxy}-3,4,5-trihydroxyoxane-2-carboxylic acid
2-(2,4-dihydroxyphenyl)-3-(3,7-dimethylocta-2,6-dien-1-yl)-7-hydroxy-8-(4-hydroxy-3-methylbut-2-en-1-yl)-4H-chromen-4-one = 6-{[2-(2,4-dihydroxyphenyl)-3-(3,7-dimethylocta-2,6-dien-1-yl)-8-(4-hydroxy-3-methylbut-2-en-1-yl)-4-oxo-4H-chromen-7-yl]oxy}-3,4,5-trihydroxyoxane-2-carboxylic acid
2-(2,4-dihydroxyphenyl)-3-(3,7-dimethylocta-2,6-dien-1-yl)-7-hydroxy-8-(4-hydroxy-3-methylbut-2-en-1-yl)-4H-chromen-4-one = ({4-[2-(2,4-dihydroxyphenyl)-3-(3,7-dimethylocta-2,6-dien-1-yl)-7-hydroxy-4-oxo-4H-chromen-8-yl]-2-methylbut-2-en-1-yl}oxy)sulfonic acid
2-(2,4-dihydroxyphenyl)-7-hydroxy-3-(4-hydroxy-3,7-dimethylocta-2,6-dien-1-yl)-8-(3-methylbut-2-en-1-yl)-4H-chromen-4-one = 3,4,5-trihydroxy-6-{3-hydroxy-4-[7-hydroxy-3-(4-hydroxy-3,7-dimethylocta-2,6-dien-1-yl)-8-(3-methylbut-2-en-1-yl)-4-oxo-4H-chromen-2-yl]phenoxy}oxane-2-carboxylic acid
2-(2,4-dihydroxyphenyl)-7-hydroxy-3-(4-hydroxy-3,7-dimethylocta-2,6-dien-1-yl)-8-(3-methylbut-2-en-1-yl)-4H-chromen-4-one = 3,4,5-trihydroxy-6-{5-hydroxy-2-[7-hydroxy-3-(4-hydroxy-3,7-dimethylocta-2,6-dien-1-yl)-8-(3-methylbut-2-en-1-yl)-4-oxo-4H-chromen-2-yl]phenoxy}oxane-2-carboxylic acid
2-(2,4-dihydroxyphenyl)-7-hydroxy-3-(4-hydroxy-3,7-dimethylocta-2,6-dien-1-yl)-8-(3-methylbut-2-en-1-yl)-4H-chromen-4-one = 6-{[2-(2,4-dihydroxyphenyl)-3-(4-hydroxy-3,7-dimethylocta-2,6-dien-1-yl)-8-(3-methylbut-2-en-1-yl)-4-oxo-4H-chromen-7-yl]oxy}-3,4,5-trihydroxyoxane-2-carboxylic acid
2-(2,4-dihydroxyphenyl)-7-hydroxy-3-(4-hydroxy-3,7-dimethylocta-2,6-dien-1-yl)-8-(3-methylbut-2-en-1-yl)-4H-chromen-4-one = ({1-[2-(2,4-dihydroxyphenyl)-7-hydroxy-8-(3-methylbut-2-en-1-yl)-4-oxo-4H-chromen-3-yl]-3,7-dimethylocta-2,6-dien-4-yl}oxy)sulfonic acid
2-(2,4-dihydroxyphenyl)-7-hydroxy-3-[4-hydroxy-3-(4-methylpent-3-en-1-yl)but-2-en-1-yl]-8-(3-methylbut-2-en-1-yl)-4H-chromen-4-one = 3,4,5-trihydroxy-6-(3-hydroxy-4-{7-hydroxy-3-[(2Z)-4-hydroxy-3-(4-methylpent-3-en-1-yl)but-2-en-1-yl]-8-(3-methylbut-2-en-1-yl)-4-oxo-4H-chromen-2-yl}phenoxy)oxane-2-carboxylic acid
2-(2,4-dihydroxyphenyl)-7-hydroxy-3-[4-hydroxy-3-(4-methylpent-3-en-1-yl)but-2-en-1-yl]-8-(3-methylbut-2-en-1-yl)-4H-chromen-4-one = 3,4,5-trihydroxy-6-(5-hydroxy-2-{7-hydroxy-3-[(2Z)-4-hydroxy-3-(4-methylpent-3-en-1-yl)but-2-en-1-yl]-8-(3-methylbut-2-en-1-yl)-4-oxo-4H-chromen-2-yl}phenoxy)oxane-2-carboxylic acid
2-(2,4-dihydroxyphenyl)-7-hydroxy-3-[4-hydroxy-3-(4-methylpent-3-en-1-yl)but-2-en-1-yl]-8-(3-methylbut-2-en-1-yl)-4H-chromen-4-one = 6-{[2-(2,4-dihydroxyphenyl)-3-[(2Z)-4-hydroxy-3-(4-methylpent-3-en-1-yl)but-2-en-1-yl]-8-(3-methylbut-2-en-1-yl)-4-oxo-4H-chromen-7-yl]oxy}-3,4,5-trihydroxyoxane-2-carboxylic acid
2-(2,4-dihydroxyphenyl)-7-hydroxy-3-[4-hydroxy-3-(4-methylpent-3-en-1-yl)but-2-en-1-yl]-8-(3-methylbut-2-en-1-yl)-4H-chromen-4-one = [(2-{2-[2-(2,4-dihydroxyphenyl)-7-hydroxy-8-(3-methylbut-2-en-1-yl)-4-oxo-4H-chromen-3-yl]ethylidene}-6-methylhept-5-en-1-yl)oxy]sulfonic acid
2-(2,4-dihydroxyphenyl)-7-hydroxy-3-(8-hydroxy-3,7-dimethylocta-2,6-dien-1-yl)-8-(3-methylbut-2-en-1-yl)-4H-chromen-4-one = 3,4,5-trihydroxy-6-{3-hydroxy-4-[7-hydroxy-3-(8-hydroxy-3,7-dimethylocta-2,6-dien-1-yl)-8-(3-methylbut-2-en-1-yl)-4-oxo-4H-chromen-2-yl]phenoxy}oxane-2-carboxylic acid
2-(2,4-dihydroxyphenyl)-7-hydroxy-3-(8-hydroxy-3,7-dimethylocta-2,6-dien-1-yl)-8-(3-methylbut-2-en-1-yl)-4H-chromen-4-one = 3,4,5-trihydroxy-6-{5-hydroxy-2-[7-hydroxy-3-(8-hydroxy-3,7-dimethylocta-2,6-dien-1-yl)-8-(3-methylbut-2-en-1-yl)-4-oxo-4H-chromen-2-yl]phenoxy}oxane-2-carboxylic acid
2-(2,4-dihydroxyphenyl)-7-hydroxy-3-(8-hydroxy-3,7-dimethylocta-2,6-dien-1-yl)-8-(3-methylbut-2-en-1-yl)-4H-chromen-4-one = 6-{[2-(2,4-dihydroxyphenyl)-3-(8-hydroxy-3,7-dimethylocta-2,6-dien-1-yl)-8-(3-methylbut-2-en-1-yl)-4-oxo-4H-chromen-7-yl]oxy}-3,4,5-trihydroxyoxane-2-carboxylic acid
2-(2,4-dihydroxyphenyl)-7-hydroxy-3-(8-hydroxy-3,7-dimethylocta-2,6-dien-1-yl)-8-(3-methylbut-2-en-1-yl)-4H-chromen-4-one = ({8-[2-(2,4-dihydroxyphenyl)-7-hydroxy-8-(3-methylbut-2-en-1-yl)-4-oxo-4H-chromen-3-yl]-2,6-dimethylocta-2,6-dien-1-yl}oxy)sulfonic acid
2-(2,4-dihydroxyphenyl)-7-hydroxy-3-[(6E)-8-hydroxy-3,7-dimethylocta-2,6-dien-1-yl]-8-(3-methylbut-2-en-1-yl)-4H-chromen-4-one = 3,4,5-trihydroxy-6-(3-hydroxy-4-{7-hydroxy-3-[(6E)-8-hydroxy-3,7-dimethylocta-2,6-dien-1-yl]-8-(3-methylbut-2-en-1-yl)-4-oxo-4H-chromen-2-yl}phenoxy)oxane-2-carboxylic acid
2-(2,4-dihydroxyphenyl)-7-hydroxy-3-[(6E)-8-hydroxy-3,7-dimethylocta-2,6-dien-1-yl]-8-(3-methylbut-2-en-1-yl)-4H-chromen-4-one = 3,4,5-trihydroxy-6-(5-hydroxy-2-{7-hydroxy-3-[(6E)-8-hydroxy-3,7-dimethylocta-2,6-dien-1-yl]-8-(3-methylbut-2-en-1-yl)-4-oxo-4H-chromen-2-yl}phenoxy)oxane-2-carboxylic acid
2-(2,4-dihydroxyphenyl)-7-hydroxy-3-[(6E)-8-hydroxy-3,7-dimethylocta-2,6-dien-1-yl]-8-(3-methylbut-2-en-1-yl)-4H-chromen-4-one = 6-{[2-(2,4-dihydroxyphenyl)-3-[(6E)-8-hydroxy-3,7-dimethylocta-2,6-dien-1-yl]-8-(3-methylbut-2-en-1-yl)-4-oxo-4H-chromen-7-yl]oxy}-3,4,5-trihydroxyoxane-2-carboxylic acid
2-(2,4-dihydroxyphenyl)-7-hydroxy-3-[(6E)-8-hydroxy-3,7-dimethylocta-2,6-dien-1-yl]-8-(3-methylbut-2-en-1-yl)-4H-chromen-4-one = {[(2E)-8-[2-(2,4-dihydroxyphenyl)-7-hydroxy-8-(3-methylbut-2-en-1-yl)-4-oxo-4H-chromen-3-yl]-2,6-dimethylocta-2,6-dien-1-yl]oxy}sulfonic acid
2-(2,4-dihydroxyphenyl)-7-hydroxy-3-(5-hydroxy-3,7-dimethylocta-2,6-dien-1-yl)-8-(3-methylbut-2-en-1-yl)-4H-chromen-4-one = 3,4,5-trihydroxy-6-{3-hydroxy-4-[7-hydroxy-3-(5-hydroxy-3,7-dimethylocta-2,6-dien-1-yl)-8-(3-methylbut-2-en-1-yl)-4-oxo-4H-chromen-2-yl]phenoxy}oxane-2-carboxylic acid
2-(2,4-dihydroxyphenyl)-7-hydroxy-3-(5-hydroxy-3,7-dimethylocta-2,6-dien-1-yl)-8-(3-methylbut-2-en-1-yl)-4H-chromen-4-one = 3,4,5-trihydroxy-6-{5-hydroxy-2-[7-hydroxy-3-(5-hydroxy-3,7-dimethylocta-2,6-dien-1-yl)-8-(3-methylbut-2-en-1-yl)-4-oxo-4H-chromen-2-yl]phenoxy}oxane-2-carboxylic acid
2-(2,4-dihydroxyphenyl)-7-hydroxy-3-(5-hydroxy-3,7-dimethylocta-2,6-dien-1-yl)-8-(3-methylbut-2-en-1-yl)-4H-chromen-4-one = 6-{[2-(2,4-dihydroxyphenyl)-3-(5-hydroxy-3,7-dimethylocta-2,6-dien-1-yl)-8-(3-methylbut-2-en-1-yl)-4-oxo-4H-chromen-7-yl]oxy}-3,4,5-trihydroxyoxane-2-carboxylic acid
2-(2,4-dihydroxyphenyl)-7-hydroxy-3-(5-hydroxy-3,7-dimethylocta-2,6-dien-1-yl)-8-(3-methylbut-2-en-1-yl)-4H-chromen-4-one = ({8-[2-(2,4-dihydroxyphenyl)-7-hydroxy-8-(3-methylbut-2-en-1-yl)-4-oxo-4H-chromen-3-yl]-2,6-dimethylocta-2,6-dien-4-yl}oxy)sulfonic acid
2-(2,4-dihydroxyphenyl)-3-(3,7-dimethylocta-2,6-dien-1-yl)-8-[(3,3-dimethyloxiran-2-yl)methyl]-7-hydroxy-4H-chromen-4-one = 6-{4-[3-(3,7-dimethylocta-2,6-dien-1-yl)-8-[(3,3-dimethyloxiran-2-yl)methyl]-7-hydroxy-4-oxo-4H-chromen-2-yl]-3-hydroxyphenoxy}-3,4,5-trihydroxyoxane-2-carboxylic acid
2-(2,4-dihydroxyphenyl)-3-(3,7-dimethylocta-2,6-dien-1-yl)-8-[(3,3-dimethyloxiran-2-yl)methyl]-7-hydroxy-4H-chromen-4-one = 6-{2-[3-(3,7-dimethylocta-2,6-dien-1-yl)-8-[(3,3-dimethyloxiran-2-yl)methyl]-7-hydroxy-4-oxo-4H-chromen-2-yl]-5-hydroxyphenoxy}-3,4,5-trihydroxyoxane-2-carboxylic acid
2-(2,4-dihydroxyphenyl)-3-(3,7-dimethylocta-2,6-dien-1-yl)-8-[(3,3-dimethyloxiran-2-yl)methyl]-7-hydroxy-4H-chromen-4-one = 6-{[2-(2,4-dihydroxyphenyl)-3-(3,7-dimethylocta-2,6-dien-1-yl)-8-[(3,3-dimethyloxiran-2-yl)methyl]-4-oxo-4H-chromen-7-yl]oxy}-3,4,5-trihydroxyoxane-2-carboxylic acid
2-(2,4-dihydroxyphenyl)-7-hydroxy-3-{[3-methyl-3-(4-methylpent-3-en-1-yl)oxiran-2-yl]methyl}-8-(3-methylbut-2-en-1-yl)-4H-chromen-4-one = 3,4,5-trihydroxy-6-[3-hydroxy-4-(7-hydroxy-3-{[3-methyl-3-(4-methylpent-3-en-1-yl)oxiran-2-yl]methyl}-8-(3-methylbut-2-en-1-yl)-4-oxo-4H-chromen-2-yl)phenoxy]oxane-2-carboxylic acid